MNXR165862: alpha-amino-acid esterase

Reaction: an alcohol + an alpha-amino acid (MNXM735844) = an alpha-amino acid ester (MNXM739549) + H2O (WATER)
Not balanced or not checked.
EC numbers: 3.1.1.43 (alpha-amino-acid esterase)

The same reaction in each source database:
- Rhea 17241: an alpha-amino acid ester + H2O = an alpha-amino acid + an alcohol + H(+)
